D-Glycero-D-manno-heptose1-7-bisphosphate (cpd08316) in ModelSEED biochemistry

formula C7H12O13P2, charge -4, mass 368.0; SMILES O=P([O-])([O-])OC[C@@H](O)[C@H]1O[C@@H](OP(=O)([O-])[O-])[C@@H](O)[C@@H](O)[C@@H]1O; InChIKey LMTGTTLGDUACSJ-QTNLNCNHSA-J

Synonyms: (5R)-5-[(1R)-1-hydroxy-2-(phosphonatooxy)ethyl]-1-O-phosphonato-beta-D-lyxopyranose; D-beta-D-heptose-1,7-bisphosphate; D-glycero-D-manno-Heptose 1,7-bisphosphate; D-glycero-beta-D-manno-Heptose 1,7-bisphosphate; D-glycero-beta-D-manno-heptose 1,7-PP; D-glycero-beta-D-manno-heptose 1,7-bisphosphate

KEGG C11472; MetaCyc D-BETA-D-HEPTOSE-17-DIPHOSPHATE; ChEBI 60208; BiGG gmhep17bp

Formed in:
- ATP + D-Glycero-D-manno-heptose7-phosphate <=> ADP + H+ + D-Glycero-D-manno-heptose1-7-bisphosphate (rxn03918, EC 2.7.1.167)
- ATP + D-ALPHABETA-D-HEPTOSE-7-PHOSPHATE <=> ADP + H+ + D-Glycero-D-manno-heptose1-7-bisphosphate (rxn26080, EC 2.7.1.167)
Consumed in:
- H2O + D-Glycero-D-manno-heptose1-7-bisphosphate <=> Phosphate + D-Glycero-D-manno-heptose1-phosphate (rxn03919, EC 3.1.3.82)